ZNF561 (Homo sapiens): relations recorded in Comparative Toxicogenomics Database
Pathway Commons computed the links between genes from records about chemicals. Many just mean that two genes share a chemical or a treatment in the cited papers.

ZNF561 has its expression controlled by NOG [PMID 27188386].
ZNF561 is affected by 2,3,7,8-tetrachlorodibenzodioxine [PMID 22574217]; aflatoxin B1 [PMID 21632981, 21641981]; benzo[a]pyrene [PMID 21632981]; cadmium dichloride [PMID 25596134]; chloroacetaldehyde [PMID 25596134]; cidofovir anhydrous [PMID 25596134]; cisplatin [PMID 25596134]; clodronic acid [PMID 25596134]; coumarin [PMID 35688186]; coumestrol [PMID 19167446]; cyclosporin A [PMID 25562108]; dioxygen [PMID 25596134]; dorsomorphin [PMID 27188386]; ethyl methanesulfonate [PMID 23649840]; formaldehyde [PMID 20655997, 23649840]; ifosfamide [PMID 25596134]; leflunomide [PMID 28988120]; methyl methanesulfonate [PMID 23649840]; ozone [PMID 35430440]; paracetamol [PMID 21420995]; phenylmercury acetate [PMID 26272509, 27188386]; quercetin [PMID 21632981]; sodium arsenite [PMID 28595984, 34032870]; temozolomide [PMID 31758290]; urethane [PMID 28818685].
ZNF561 is affected by valproic acid [PMID 23179753, 25192806, 25979313, 27188386, 28001369].